Type: complex
Organism: Homo sapiens

Targets:
- [this complex] up-regulates AP-2/clathrin vescicle (complex) (indirect). PMID 17522231
- [this complex] up-regulates Receptor_mediated_ endocytosis (phenotype) (indirect). PMID 18554741

Regulator: Spike protein-ACE2
Identifier: SIGNOR-C240
Members: S, ACE2